Reaction: ATP:D-fructose-6-phosphate 1-phosphotransferase
KEGG reaction R00756

## Equation
ATP + D-Fructose 6-phosphate <=> ADP + D-Fructose 1,6-bisphosphate

## Compounds
  ATP (C00002, C10H16N5O13P3)
  ADP (C00008, C10H15N5O10P2)
  D-Fructose 6-phosphate (C00085, C6H13O9P)
  D-Fructose 1,6-bisphosphate (C00354, C6H14O12P2)

## Substrate-product pairs
  ATP / ADP (RC00002)
  D-Fructose 6-phosphate / D-Fructose 1,6-bisphosphate (RC00017)

## Pathways
  Glycolysis / Gluconeogenesis (map00010)
  Pentose phosphate pathway (map00030)
  Fructose and mannose metabolism (map00051)
  Methane metabolism (map00680)
  Metabolic pathways (map01100)
  Biosynthesis of secondary metabolites (map01110)
  Microbial metabolism in diverse environments (map01120)
  Carbon metabolism (map01200)
  Biosynthesis of amino acids (map01230)

## Modules
  Glycolysis (Embden-Meyerhof pathway), glucose => pyruvate (M00001)
  Formaldehyde assimilation, ribulose monophosphate pathway (M00345)

## Enzymes
  6-phosphofructokinase (EC 2.7.1.11)

## Orthologs
  6-phosphofructokinase 1 (pfkA, PFK, K00850): human PFKL, PFKM, PFKP; budding yeast PFK1, PFK2; Arabidopsis PFK5, PFK3, PFK1, PFK6, PFK2, PFK7, PFK4; E. coli pfkA
  6-phosphofructokinase 2 (pfkB, K16370): E. coli pfkB
  ATP-dependent phosphofructokinase / diphosphate-dependent phosphofructokinase (pfk, pfp, K21071)
  6-phosphofructokinase (PFK9, K24182)

## Cross-references
  RHEA: 16112
